Organism: Homo sapiens
Source: miRTarBase
Content: experimentally tested microRNA to target interactions; genes are those of the organism named

Repressed targets with strong evidence (2):
- CDX2 (caudal type homeobox 2): Luciferase reporter assay (site TCTGCT-AGACT-CCTCAGGAG); PMID 36076262
- MAP3K1 (mitogen-activated protein kinase kinase kinase 1): Luciferase reporter assay, qRT-PCR (site GGUUAUUCUCAAAGACUCAGGAU); PMID 35230926

Weak evidence from HITS-CLIP, PMID 19536157 (7):
- AKR7A2 (aldo-keto reductase family 7 member A2)
- DHODH (dihydroorotate dehydrogenase (quinone))
- MAPK8IP3 (mitogen-activated protein kinase 8 interacting protein 3)
- POLQ (DNA polymerase theta)
- PRKX (protein kinase cAMP-dependent X-linked catalytic subunit)
- SCAMP2 (secretory carrier membrane protein 2)
- SIGLEC8 (sialic acid binding Ig like lectin 8)

Weak evidence from HITS-CLIP, PMID 23313552 (5):
- ARPP19 (cAMP regulated phosphoprotein 19)
- SLC2A1 (solute carrier family 2 member 1)
- CPS1 (carbamoyl-phosphate synthase 1)
- FPR1 (formyl peptide receptor 1)
- NCKAP1 (NCK associated protein 1)

Weak evidence from HITS-CLIP, PMID 23706177 (1):
- SAR1A (secretion associated Ras related GTPase 1A)

Weak evidence from HITS-CLIP, PMID 23824327 (62):
PIGO, MRE11, SIAH3, FEM1A, TRAPPC2, SNAP29, TOP3A, FAM153B, ZDHHC15, PALM2AKAP2, GTF2H5, ACTR2, STARD5, METTL21A, LGALS8, TLCD2, RDH13, LZIC, UQCRB, ZNF716, ZNF677, RILPL1, RNF216, PACS1, IMP4,
PLCE1, AREL1, DSTYK, PIP4P2, CYP2U1, ONECUT1, PSMC1, NODAL, DNAJB5, RPL7L1, LRRC58, PEX26, COMMD2, RANBP2, AP1S3, GALNT6, NT5C2, FGF19, PIGS, TRAPPC3L, OTOG, HMGB1, GP2, MACC1, TENT5C,
CYLD, MRPL17, UGT8, KDSR, LPAR2, KCNMB1, CEP76, ZNF106, PCCB, RNF157, GRWD1, FGFR1OP2

Weak evidence from HITS-CLIP, PMID 24906430 (6):
STPG1, ZKSCAN1, TMOD3, DARS2, RNF149, RRP36

Weak evidence from HITS-CLIP, PMID 27418678 (3):
- CYP4V2 (cytochrome P450 family 4 subfamily V member 2)
- MTHFD1 (methylenetetrahydrofolate dehydrogenase, cyclohydrolase and formyltetrahydrofolate synthetase 1)
- SPTLC2 (serine palmitoyltransferase long chain base subunit 2)

Weak evidence from Microarray, PMID 34164896 (4):
- HOMER1 (homer scaffold protein 1)
- HRAS (HRas proto-oncogene, GTPase)
- PCLO (piccolo presynaptic cytomatrix protein)
- PRKCB (protein kinase C beta)

Weak evidence from PAR-CLIP, PMID 20371350 (5):
- DNAJC10 (DnaJ heat shock protein family (Hsp40) member C10)
- FEN1 (flap structure-specific endonuclease 1)
- RPL18A (ribosomal protein L18a)
- SET (SET nuclear proto-oncogene)
- SP1 (Sp1 transcription factor)

Weak evidence from PAR-CLIP, PMID 21572407 (12):
RNF41, KLF13, TGFBR2, GATA6, ENPP4, TNRC6C, CHIC1, H2AZ1, ABRACL, GABPA, YARS1, PIP5K1A

Weak evidence from PAR-CLIP, PMID 22012620 (9):
LEFTY1, CMSS1, ZMAT3, NLN, LGSN, NUP37, B3GALT5, C10orf105, CCND2

Weak evidence from PAR-CLIP, PMID 22100165 (3):
P2RX7, ASTN1, FPR2

Weak evidence from PAR-CLIP, PMID 23446348 (5):
POLR1D, VAMP4, BRIX1, TRIM72, ZNF264

Weak evidence from PAR-CLIP, PMID 23592263 (18):
ACTB, BBC3, CES2, DCAF7, H3-3B, H3-5, LCLAT1, LYPLA2, MAPK1, MTDH, NACC1, POLR1F, PPIA, SERPINH1, SLC26A2, SLFN12L, TMEM59, ZBTB7A

Weak evidence from PAR-CLIP, PMID 24398324 (3):
CTBP1, LRIG2, NCOA3

Weak evidence from PAR-CLIP, PMID 26701625 (7):
CAPN15, CDC25B, CLDN4, ELFN2, ID3, POLE3, ZNF609

Weak evidence from PAR-CLIP, PMID 27292025 (14):
BAIAP2L1, RFC2, GTF3C6, FAM227A, ZNF556, SKP1, TMEM154, PCNX2, ZNF217, METTL2B, LMAN2L, SPPL2A, CENPI, IKZF3

microRNA: hsa-miR-1200
